Caption: Method overview: a Drug Voyager representing the molecular-level actions of drugs by connecting three conceptual levels; b constructing a pathway from the starting point to the end point; and c TRANSFORMER, utilizing drug-specific pathways to predict drug indications and adverse reactions
Paper: Drug voyager: a computational platform for exploring unintended drug action. Min Oh, et al. BMC Bioinformatics. 2017;18:131. PMC5329936, F1
Pathway figure: Drug voyager: a computational platform for exploring unintended drug action
